Organism: Homo sapiens
Source: HPA subcellular, additional location

Members (8):
ENOPH1, EPC1, GALNT17, INO80B, PSTK, PTPRJ, RPL4, SCAF11

Category: Nuclear bodies;Nucleoli